Pathway figure: LLPS regulates cellular phenotypes
Paper: Liquid-liquid phase separation: an emerging perspective on the tumorigenesis, progression, and treatment of tumors. Qin Jian, et al. Front Immunol. 2025;16(NA). PMC12240780, F3
Candidate Homo sapiens genes, from OCR of the figure and alias matching: ABLIM1, ATG13, ATG101, ULK1

Caption: LLPS regulates cellular phenotypes. LLPS serves as a universal organizer of biomolecules, dynamically coordinating spatiotemporal control of essential cellular processes. (A) Cell proliferation. EB1 protein forms microtubule plus-end hubs via LLPS, promoting kinetochore-microtubule attachment and precise chromosome segregation, regulating mitosis. This condensation enables the spatiotemporal organization of the spindle assembly core, ensuring precise and accurate cell division. (B) Cell migration. The abLIM1 protein forms aggregates via LLPS, assembles actin filaments and networks, builds the cytoskeleton, and regulates cell motility. (C) Apoptosis. Aberrant LLPS-mediated signaling pathways can induce apoptosis. (D) Autophagy. ATG13 in the ULK1 complex interacts with FIP200 to drive the LLPS of complex and recruits autophagy proteins to form autophagosomes. p62 recognizes misfolded proteins and transports them to specific regions, forming condensates that promote aggregate autophagy. (E) Energy metabolism. Glucosomes form condensates under hypoxic stress to colocalize glycolytic enzymes and increase glycolytic rates. (F) Angiogenesis. LLPS inhibitor 1,6-HD inhibits BRD4 LLPS, disrupts cyclin A1 expression, affects endothelial G1/S transition, inhibits endothelial cell growth and proliferation, and ultimately impairs angiogenesis. Figure created in BioRender. (2025) https://BioRender.com/l26y961
